One ring to bring them all and in the darkness bind them: The Trafficking of Heme without Deliverers.
One ring to bring them all and in the darkness bind them: The Trafficking of Heme without Deliverers. Ian G. Chambers, et al. Biochim Biophys Acta Mol Cell Res. ;1868(1):118881-118881. PMC7756907, F1

Consensus model of known proteinaceous mechanisms for metazoan heme transport and trafficking within and between cells. Intracellular heme is either produced via de novo synthesis in the mitochondria or imported via transporters or endocytosis (green components). The efflux of heme to exoplasmic spaces is mediated by transporters or exocytosis (blue components). The labile heme pool (LHP) consists of heme that is buffered by a network of proteins and facilitates its trafficking to other organelles throughout the cell. In mammals, FLVCR2 has been implicated as a plasma membrane heme importer, whereas LRP1 and CD163 are cell surface scavenger receptors for hemopexin (HPX) and the haptoglobin-hemoglobin (HP) complex (or hemoglobin alone), respectively. Heme is also transported via endocytosis of senescent red blood cells (RBCs) and shed microvesicles (MVs) or exosomes in vertebrates. In worms, HRG-4 homologs are dedicated plasma membrane importers and HRG-2 aids in heme utilization by functioning as an oxidoreductase. Finally, heme is imported into the cytosol from exoplasmic compartments via HRG1 and FLVCR1b at the endolysosome and mitochondria, respectively. Conversely, heme efflux is primarily achieved via plasma membrane exporters FLVCR1a, ABCG2 and MRP5 in mammals, with MRP5 also having been localized to the secretory pathway for heme efflux from the cytosol across metazoans. In worms, heme additionally is secreted from intestinal cells for intercellular heme transport via the heme binding protein HRG-3, while interorgan heme homeostasis is modulated via secretion of HRG-7. Created with BioRender - see text for additional details and .

Candidate Caenorhabditis elegans genes, from OCR of the figure and alias matching: hrg-3, lrp-1, mrp-5, hrg-1, hrg-2, hrg-4, hrg-7
Candidate Homo sapiens genes, from OCR of the figure and alias matching: CD163, HPX, LRP1, HP, GAPDH, ABCG2, FLVCR2
Candidate Mus musculus genes, from OCR of the figure and alias matching: Cd163, Hpx, Lrp1, Hp, Gapdh, Abcg2, Flvcr2
